MNXR111112: R07484

Reaction: 24-methylidenelophenol (MNXM1371336) = 4alpha-methylfecosterol (MNXM1371833)
Mass and charge balanced.
EC numbers: 5.3.3.5 (cholestenol Delta-isomerase)

The same reaction in each source database:
- KEGG R07484: 4alpha-Methylfecosterol <=> 24-Methylenelophenol
- MetaCyc RXN-4161: 24-methylidenelophenol <=> 4alpha-methylfecosterol
- ModelSEED rxn07315 (R07484): 4alpha-Methylfecosterol = 24-Methylene lophenol
- ModelSEED rxn38374 (RXN-4161.e): 4alpha-Methylfecosterol = 24-Methylene lophenol
- ModelSEED rxn38375 (RXN-4161.r): 4alpha-Methylfecosterol = 24-Methylene lophenol
